STAT1: innate immunity interactions
Curated in InnateDB. Organism: Homo sapiens.

DDB11 physically associates with STAT1 (physical association). pull down, epithelial cell, embryonic kidney cell line, PMID 21988832
GATA3 physically associates with the STAT1 gene (physical association). chromatin immunoprecipitation assay, T-helper 1 cell, peripheral blood, PMID 23232398
GATA3 physically associates with the STAT1 gene (physical association). chromatin immunoprecipitation assay, T-helper 2 cell, peripheral blood, PMID 23232398
RXRA physically associates with STAT1 (physical association). pull down, epithelial cell, embryonic kidney cell line, PMID 21988832
STAT1 and IRF9 physically associate with STAT2 (physical association). anti bait coimmunoprecipitation, epithelial cell of lung, lung adenocarcinoma cell line, PMID 21178011
STAT1 physically associates with EIF2AK2 promoter (physical association; EIF2AK2 DNA). chromatin immunoprecipitation assay, epithelial cell of lung, lung adenocarcinoma cell line, PMID 21178011
STAT1 physically associates with FANCC (physical association). anti bait coimmunoprecipitation, B cell, B-lymphoblastoid cell line, PMID 10848598
STAT1 physically associates with GLS promoter (physical association; GLS DNA). chromatin immunoprecipitation assay, monocyte, peripheral blood, PMID 22479354
STAT1 physically associates with IFNGR1 (physical association). anti bait coimmunoprecipitation, B cell, B-lymphoblastoid cell line, PMID 10848598
STAT1 physically associates with IL10 enhancer (physical association; IL10 DNA). chromatin immunoprecipitation assay, B cell, peripheral blood, PMID 21398617
TBX21 (T-bet) physically associates with the STAT1 gene (physical association). chromatin immunoprecipitation assay, T-helper 1 cell, peripheral blood, PMID 23232398
VDR physically associates with STAT1 (physical association). coimmunoprecipitation, fibroblast, fibrosarcoma cell line, PMID 11909970
VDR physically associates with STAT1 (physical association). pull down, PMID 11909970